# amiodarone
Type: synthetic organic, approved drug

Targets:
Kv1.7 [KCNA7] (channel blocker; pKd 4.5; human; PMID 11896454)
M5 receptor [CHRM5] (allosteric modulator, positive; pKB 7.2; human; PMID 20348203)
Nav1.5 [Scn5a] (channel blocker, pore blocker; pIC50 5.7; rat; PMID 2546697)